Reaction: hexadecanoyl-CoA (MNXM1106160) + 11-cis-retinol (MNXM1363772) = 11-cis-retinyl hexadecanoate (MNXM1371269) + CoA (MNXM727276)
Mass and charge balanced.
Compounds:
- hexadecanoyl-CoA (MNXM1106160; chebi:57379), C37H62N7O17P3S, charge -4, SMILES CCCCCCCCCCCCCCCC(=O)SCCNC(=O)CCNC(=O)[C@H](O)C(C)(C)COP(=O)([O-])OP(=O)([O-])OC[C@H]1O[C@@H](N2C=NC3=C2N=CN=C3N)[C@H](O)[C@@H]1OP(=O)([O-])[O-]
- 11-cis-retinol (MNXM1363772; chebi:16302), C20H30O, charge 0, SMILES CC1=C(/C=C/C(C)=C/C=C\C(C)=C\CO)C(C)(C)CCC1
- 11-cis-retinyl hexadecanoate (MNXM1371269; chebi:16254), C36H60O2, charge 0, SMILES CCCCCCCCCCCCCCCC(=O)OC/C=C(C)/C=C\C=C(C)\C=C\C1=C(C)CCCC1(C)C
- CoA (MNXM727276; chebi:57287), C21H32N7O16P3S, charge -4, SMILES CC(C)(COP(=O)([O-])OP(=O)([O-])OC[C@H]1O[C@@H](N2C=NC3=C2N=CN=C3N)[C@H](O)[C@@H]1OP(=O)([O-])[O-])[C@@H](O)C(=O)NCCC(=O)NCCS

The same reaction in each source database:
- KEGG: Palmitoyl-CoA + 11-cis-Retinol <=> CoA + 11-cis-Retinyl palmitate
- Rhea: 11-cis-retinol + hexadecanoyl-CoA = 11-cis-retinyl hexadecanoate + CoA
- SABIO-RK: Palmitoyl-CoA + 11-cis-Retinol = Coenzyme A + 11-cis-Retinyl palmitate
- ModelSEED: Palmitoyl-CoA + 11-cis-Retinol = CoA + 11-cis-Retinyl palmitate
- VMH: Palmitoyl-CoA (n-C16:0CoA) + 11-cis-retinol => Coenzyme A + 11-Cis-Retinyl-Palmitate

Names: palmitoyl-CoA:retinol O-acyltransferase; Palmitoyl-CoA:retinol O-acyltransferase; R08381; retinol O-fatty-acyltransferase
EC numbers: 2.3.1.76 (retinol O-fatty-acyltransferase)
Source identifiers: KEGG R08381, Rhea 55324, SABIO-RK 13990, ModelSEED rxn11892, VMH HMR_6671
MetaNetX MNXR150228
